Pathway: Morphine addiction
KEGG reference pathway map05032
Class: Human Diseases > Substance dependence

Morphine is an alkaloid from the plant extracts of opium poppy. Although morphine is highly effective for the treatment of pain, it is also known to be intensely addictive. We now know that the most important brain-reward circuit involves dopamine (DA) -containing neurons in the ventral tegmental area (VTA) of the midbrain and their target areas in the limbic forebrain, in particular, the nucleus accumbens (NAc) and frontal regions of cerebral cortex. Morphine can cause indirect excitation of VTA dopamine neurons by reducing inhibitory synaptic transmission mediated by GABAergic neurons. The chronic use of morphine is characterized by adaptive changes in neurons and neuronal communication; such adaptations (e.g., 'superactivation' of adenylyl cyclase) must underlie altered behaviour associated with morphine dependence and withdrawal syndrome, as well as drug-induced craving and relapse to drug use.

Interactions and regulation:
  Key: -> activation, -| inhibition, => induced expression, =| repressed expression, --- binding, -+- dissociation, ..> indirect effect, -/- lost interaction, ... state change.
  4-Aminobutanoate -> GABRA group (GABRA, GABRB, GABRG, GABRD, GABRE, GABRQ, GABRP, GABRR); GABBR
  GABBR -> GNAI group (GNAI, GNAO, GNB1, GNB2, GNB3, GNB4, GNB5, GNG2, GNG3, GNG4, GNG5, GNG7, GNG8, GNG10, GNG11, GNG12, GNG13, GNGT1, GNGT2)
  GNAI group -> KCNJ6
  Morphine sulfate (USP)/Morphine hydrochloride hydrate (JP19)/Morphine (BAN) -> OPRM1
  OPRM1 -> GNAI group
  GNAI group -> KCNJ3 group (KCNJ3, KCNJ6, KCNJ9, KCNJ5)
  GNAI group -| ADCY1 group (ADCY1, ADCY2, ADCY3, ADCY4, ADCY5, ADCY6, ADCY7, ADCY8, ADCY9); CACNA1A/CACNA1B
  ADCY1 group -> 3',5'-Cyclic AMP
  3',5'-Cyclic AMP -> PKA
  ADRBK/GRK4_5_6 -> OPRM1 (phosphorylation)
  OPRM1 -> GNAS
  GNAI group -> ADCY1 group
  PKA -> GNAI group (phosphorylation)
  GNAS -> ADCY1 group
  Dopamine -> DRD1
  DRD1 -> GNAS
  ARRB --- OPRM1
  PRKCA/PRKCB/PRKCG -> ADCY1 group
  PRKCA/PRKCB/PRKCG -> GNAI group (phosphorylation)
  Adenosine -> ADORA1

Orthologs on the map:
  beta-adrenergic-receptor kinase (ADRBK, GRK, K00910) [EC 2.7.11.15]: human GRK2, GRK3
  classical protein kinase C alpha type (PRKCA, K02677) [EC 2.7.11.13]: human PRKCA, PRKCB, PRKCG; budding yeast PKC1
  dopamine receptor D1 (DRD1, K04144): human DRD1
  mu-type opioid receptor (OPRM1, K04215): human OPRM1
  adenosine receptor A1 (ADORA1, K04265): human ADORA1
  voltage-dependent calcium channel P/Q type alpha-1A (CACNA1A, CAV2.1, K04344): human CACNA1A
  protein kinase A (PKA, K04345) [EC 2.7.11.11]: human PRKACA, PRKACB, PRKACG, PRKX; budding yeast TPK1, TPK3, TPK2
  guanine nucleotide-binding protein G(I)/G(S)/G(O) subunit gamma-12 (GNG12, K04347): human GNG12, 648044
  beta-arrestin (ARRB, K04439): human ARRB1, ARRB2
  guanine nucleotide-binding protein G(o) subunit alpha (GNAO, G-ALPHA-O, K04534): human GNAO1
  guanine nucleotide-binding protein G(I)/G(S)/G(T) subunit beta-1 (GNB1, K04536): human GNB1; budding yeast STE4
  guanine nucleotide-binding protein G(I)/G(S)/G(T) subunit beta-2 (GNB2, K04537): human GNB2
  guanine nucleotide-binding protein subunit beta-4 (GNB4, K04538): human GNB4
  guanine nucleotide-binding protein subunit beta-5 (GNB5, K04539): human GNB5
  guanine nucleotide-binding protein G(I)/G(S)/G(O) subunit gamma-3 (GNG3, K04540): human GNG3
  guanine nucleotide-binding protein G(I)/G(S)/G(O) subunit gamma-4 (GNG4, K04541): human GNG4
  guanine nucleotide-binding protein G(I)/G(S)/G(O) subunit gamma-5 (GNG5, K04542): human GNG5
  guanine nucleotide-binding protein G(I)/G(S)/G(O) subunit gamma-7 (GNG7, K04543): human GNG7
  guanine nucleotide-binding protein G(I)/G(S)/G(O) subunit gamma-8 (GNG8, K04544): human GNG8
  guanine nucleotide-binding protein G(I)/G(S)/G(O) subunit gamma-10 (GNG10, K04545): human GNG10
  guanine nucleotide-binding protein G(I)/G(S)/G(O) subunit gamma-11 (GNG11, K04546): human GNG11
  guanine nucleotide-binding protein G(I)/G(S)/G(O) subunit gamma-13 (GNG13, K04547): human GNG13
  guanine nucleotide-binding protein G(T) subunit gamma-T1 (GNGT1, K04548): human GNGT1
  guanine nucleotide-binding protein G(I)/G(S)/G(O) subunit gamma-T2 (GNGT2, K04549): human GNGT2
  gamma-aminobutyric acid type B receptor (GABBR, K04615): human GABBR1, GABBR2
  guanine nucleotide-binding protein G(i) subunit alpha (GNAI, K04630): human GNAI1, GNAI2, GNAI3; budding yeast GPA2
  guanine nucleotide-binding protein G(s) subunit alpha (GNAS, K04632): human GNAS
  voltage-dependent calcium channel N type alpha-1B (CACNA1B, CAV2.2, K04849): human CACNA1B
  potassium inwardly-rectifying channel subfamily J member 3 (KCNJ3, KIR3.1, K04997): human KCNJ3
  potassium inwardly-rectifying channel subfamily J member 5 (KCNJ5, KIR3.4, K04999): human KCNJ5
  potassium inwardly-rectifying channel subfamily J member 6 (KCNJ6, KIR3.2, K05000): human KCNJ6
  potassium inwardly-rectifying channel subfamily J member 9 (KCNJ9, KIR3.3, K05002): human KCNJ9
  gamma-aminobutyric acid receptor subunit alpha (GABRA, K05175): human GABRA1, GABRA2, GABRA3, GABRA4, GABRA5, GABRA6
  gamma-aminobutyric acid receptor subunit beta (GABRB, K05181): human GABRB1, GABRB2, GABRB3
  gamma-aminobutyric acid receptor subunit delta (GABRD, K05184): human GABRD
  gamma-aminobutyric acid receptor subunit epsilon (GABRE, K05185): human GABRE
  gamma-aminobutyric acid receptor subunit gamma (GABRG, K05186): human GABRG1, GABRG2, GABRG3
  gamma-aminobutyric acid receptor subunit pi (GABRP, K05189): human GABRP
  gamma-aminobutyric acid receptor subunit rho (GABRR, K05190): human GABRR3, GABRR1, GABRR2
  gamma-aminobutyric acid receptor subunit theta (GABRQ, K05192): human GABRQ
  guanine nucleotide-binding protein G(I)/G(S)/G(T) subunit beta-3 (GNB3, K07825): human GNB3
  guanine nucleotide-binding protein G(I)/G(S)/G(O) subunit gamma-2 (GNG2, K07826): human GNG2
  adenylate cyclase 1 (ADCY1, K08041) [EC 4.6.1.1]: human ADCY1
  adenylate cyclase 2 (ADCY2, K08042) [EC 4.6.1.1]: human ADCY2
  adenylate cyclase 3 (ADCY3, K08043) [EC 4.6.1.1]: human ADCY3
  adenylate cyclase 4 (ADCY4, K08044) [EC 4.6.1.1]: human ADCY4
  adenylate cyclase 5 (ADCY5, K08045) [EC 4.6.1.1]: human ADCY5
  adenylate cyclase 6 (ADCY6, K08046) [EC 4.6.1.1]: human ADCY6
  adenylate cyclase 7 (ADCY7, K08047) [EC 4.6.1.1]: human ADCY7
  adenylate cyclase 8 (ADCY8, K08048) [EC 4.6.1.1]: human ADCY8
  adenylate cyclase 9 (ADCY9, K08049) [EC 4.6.1.1]: human ADCY9
  G protein-coupled receptor kinase (GRK4_5_6, K08291) [EC 2.7.11.16]: human GRK4, GRK5, GRK6
  cAMP-specific phosphodiesterase 4 (PDE4, K13293) [EC 3.1.4.53]: human PDE4A, PDE4B, PDE4C, PDE4D
  cGMP-inhibited 3',5'-cyclic phosphodiesterase B (PDE3B, K13296) [EC 3.1.4.17]: human PDE3A, PDE3B
  dual 3',5'-cyclic-AMP and -GMP phosphodiesterase 11 (PDE11, K13298) [EC 3.1.4.17, 3.1.4.35]: human PDE11A
  calcium/calmodulin-dependent 3',5'-cyclic nucleotide phosphodiesterase (PDE1, K13755) [EC 3.1.4.17]: human PDE1A, PDE1C, PDE1B
  solute carrier family 32 (vesicular inhibitory amino acid transporter) (SLC32A, VGAT, K15015): human SLC32A1; budding yeast AVT1
  cGMP-dependent 3',5'-cyclic phosphodiesterase (PDE2A, K18283) [EC 3.1.4.17]: human PDE2A
  high affinity cAMP-specific 3',5'-cyclic phosphodiesterase 7 (PDE7, K18436) [EC 3.1.4.53]: human PDE7B, PDE7A
  high affinity cAMP-specific and IBMX-insensitive 3',5'-cyclic phosphodiesterase 8 (PDE8, K18437) [EC 3.1.4.53]: human PDE8A, PDE8B
  cAMP and cAMP-inhibited cGMP 3',5'-cyclic phosphodiesterase 10 (PDE10, K18438) [EC 3.1.4.17, 3.1.4.35]: human PDE10A
  cGMP-inhibited 3',5'-cyclic phosphodiesterase A (PDE3A, K19021) [EC 3.1.4.17]: human PDE3A
  classical protein kinase C beta type (PRKCB, K19662) [EC 2.7.11.13]: human PRKCB
  classical protein kinase C gamma type (PRKCG, K19663) [EC 2.7.11.13]: human PRKCG

Compounds:
  AMP (C00020)
  Calcium cation (C00076)
  Adenosine (C00212)
  Potassium cation (C00238)
  4-Aminobutanoate (C00334)
  3',5'-Cyclic AMP (C00575)
  Cl- (C00698)
  Dopamine (C03758)

Related pathways:
  GABAergic synapse (map04727)
  Dopaminergic synapse (map04728)

Cross-references:
  GO: 0043278

References:
  Bailey CP and Connor M. Opioids: cellular mechanisms of tolerance and physical dependence. Curr Opin Pharmacol 5:60-8 (2005) doi:10.1016/j.coph.2004.08.012
  Williams JT et al. Cellular and synaptic adaptations mediating opioid dependence. Physiol Rev 81:299-343 (2001) doi:10.1152/physrev.2001.81.1.299
  Gintzler AR and Chakrabarti S. Post-opioid receptor adaptations to chronic morphine; altered functionality and associations of signaling molecules. Life Sci 79:717-22 (2006) doi:10.1016/j.lfs.2006.02.016
  Bonci A and Williams JT. A common mechanism mediates long-term changes in synaptic transmission after chronic cocaine and morphine. Neuron 16:631-9 (1996) PMID:8785060
  Liu JG and Anand KJ. Protein kinases modulate the cellular adaptations associated with opioid tolerance and dependence. Brain Res Brain Res Rev 38:1-19 (2001) doi:10.1016/S0165-0173(01)00057-1
  Shoji Y et al. Presynaptic inhibition of GABA(B)-mediated synaptic potentials in the ventral tegmental area during morphine withdrawal. J Neurosci 19:2347-55 (1999) doi:10.1523/JNEUROSCI.19-06-02347.1999
  Zhang Y et al. Morphine: a protective or destructive role in neurons? Neuroscientist 14:561-70 (2008) doi:10.1177/1073858408314434
  Tso PH and Wong YH. Molecular basis of opioid dependence: role of signal regulation by G-proteins. Clin Exp Pharmacol Physiol 30:307-16 (2003) doi:10.1046/j.1440-1681.2003.03835.x
  Johnson SW and North RA. Opioids excite dopamine neurons by hyperpolarization of local interneurons. J Neurosci 12:483-8 (1992) PMID:1346804
  Madhavan A et al. Opioid-Induced GABA potentiation after chronic morphine attenuates the rewarding effects of opioids in the ventral tegmental area. J Neurosci 30:14029-35 (2010) doi:10.1523/JNEUROSCI.3366-10.2010
  Bonci A and Williams JT. Increased probability of GABA release during withdrawal from morphine. J Neurosci 17:796-803 (1997) PMID:8987801
  Morikawa H and Paladini CA. Dynamic regulation of midbrain dopamine neuron activity: intrinsic, synaptic, and plasticity mechanisms. Neuroscience 198:95-111 (2011) doi:10.1016/j.neuroscience.2011.08.023
  Xi ZX and Stein EA. GABAergic mechanisms of opiate reinforcement . Alcohol Alcohol 37:485-94 (2002) doi:10.1093/alcalc/37.5.485
  Kalivas PW. Neurotransmitter regulation of dopamine neurons in the ventral tegmental area. Brain Res Brain Res Rev 18:75-113 (1993) PMID:8096779
  Jalabert M et al. Neuronal circuits underlying acute morphine action on dopamine neurons. Proc Natl Acad Sci U S A 108:16446-50 (2011) doi:10.1073/pnas.1105418108
  Chakrabarti S and Gintzler AR. Phosphorylation of Gbeta is augmented by chronic morphine and enhances Gbetagamma stimulation of adenylyl cyclase activity. Brain Res Mol Brain Res 119:144-51 (2003) doi:10.1016/j.molbrainres.2003.09.002
  Ferrer-Alcon M et al. Decreased immunodensities of micro-opioid receptors, receptor kinases GRK 2/6 and beta-arrestin-2 in postmortem brains of opiate addicts. Brain Res Mol Brain Res 121:114-22 (2004) doi:10.1016/j.molbrainres.2003.11.009
  PubMed ids linked to this entry: 10066284, 11152760, 11750924, 12217944, 12859419, 1346804, 14625081, 14969742, 15661627, 16581089, 18349442, 20962224, 21872647, 21930931, 8096779, 8785060, 8987801
